(2E,6E)-farnesyl diphosphate = beta-maaliene + diphosphate
Rhea reaction RHEA:73951

Left side:
- (2E,6E)-farnesyl diphosphate [2-trans,6-trans-farnesyl diphosphate(3−)]: CHEBI:175763; formula C15H25O7P2, charge -3; SMILES CC(C)=CCC/C(C)=C/CC/C(C)=C/COP(=O)([O-])OP(=O)([O-])[O-]
Right side:
- beta-maaliene [β-maaliene]: CHEBI:132831; formula C15H24, charge 0; SMILES CC1=C2[C@H]3[C@@H](CC[C@]2(C)CCC1)C3(C)C
- diphosphate [diphosphate(3−)]: CHEBI:33019; formula HO7P2, charge -3; SMILES O=P([O-])([O-])OP(=O)([O-])O
Reaction SMILES (left to right): CC(C)=CCC/C(C)=C/CC/C(C)=C/COP(=O)([O-])OP(=O)([O-])[O-]>>[H][C@@]12CC[C@]3(C)CCCC(C)=C3[C@]1([H])C2(C)C.O=P([O-])([O-])OP(=O)([O-])O
Status: approved, chemically balanced.

Enzymes curated in Swiss-Prot (1 proteins, 1 organisms):
- Dictyostelium discoideum (Social amoeba): TPS3, Terpene synthase 3 (Q86II4; physiological direction left-to-right; experimental; PMID:27790999)

Literature: PMID:27790999
